MNXR203761: reaction in the MetaNetX namespace

Reaction: diphosphate (MNXM11) + 4'-adenylylkanamycin A (MNXM745239) = ATP (MNXM3) + kanamycin A (MNXM5195)
Mass and charge balanced.
Compounds:
- diphosphate (MNXM11; chebi:33019), HO7P2, charge -3, SMILES [H]OP(=O)([O-])OP(=O)([O-])[O-]
- 4'-adenylylkanamycin A (MNXM745239; chebi:233199), C28H51N9O17P, charge 3, SMILES NC1=NC=NC2=C1N=CN2[C@@H]1O[C@H](COP(=O)([O-])O[C@H]2[C@H](O)[C@@H](O)[C@@H](O[C@H]3[C@H](O)[C@@H](O[C@H]4O[C@H](CO)[C@@H](O)[C@H]([NH3+])[C@H]4O)[C@H]([NH3+])C[C@@H]3[NH3+])O[C@@H]2C[NH3+])[C@@H](O)[C@H]1O
- ATP (MNXM3; chebi:30616), C10H12N5O13P3, charge -4, SMILES NC1=NC=NC2=C1N=CN2[C@@H]1O[C@H](COP(=O)([O-])OP(=O)([O-])OP(=O)([O-])[O-])[C@@H](O)[C@H]1O
- kanamycin A (MNXM5195; chebi:58214), C18H40N4O11, charge 4, SMILES [NH3+]C[C@H]1O[C@H](O[C@H]2[C@H](O)[C@@H](O[C@H]3O[C@H](CO)[C@@H](O)[C@H]([NH3+])[C@H]3O)[C@H]([NH3+])C[C@@H]2[NH3+])[C@H](O)[C@@H](O)[C@@H]1O

The same reaction in each source database:
- Rhea 83671: kanamycin A + ATP = 4'-adenylylkanamycin A + diphosphate
